Pathway figure: Extracellular adenosine synthesis, adenosine receptor signaling, and adenosine-mediated immunosuppression
Paper: CD73's Potential as an Immunotherapy Target in Gastrointestinal Cancers. Jerry B. Harvey, et al. Front Immunol. 2020;11:508. PMC7174602, F1
Text mining of the figure suggests these Homo sapiens genes: NT5E, ENTPD1, ADA, ADAD1, ADAD2, ADAR, ADARB1, ADARB2, ADAT1, ADAT2, ADAT3, DPP4, ADORA2A, MAPK1, MAPK3, MAPK11, MAPK12, MAPK13, MAPK14, MAPK8, MAPK9, MAPK10, PIK3CA, PIK3CB, PIK3CD, PIK3CG, PIK3R3, PIK3R4, PIK3R5, PIK3R6, PIK3R1, PIK3R2, PRRT2, PRKCA, PRKCB, PRKCD, PRKCE, PRKCG, PRKCH, PRKCI, PRKCQ, PRKCZ, PRKD3, HSPG2, PLCE1, PLCZ1, PLCB1, PLCB2, PLCB3, PLCB4, PLCD1, PLCD3, PLCD4, PLCG1, PLCG2, PRKAR1A, PRKAR1B, PRKAR2A, PRKAR2B, PRKACA, PRKACB, PRKACG, SPACA9, SPG21

Caption: Extracellular adenosine synthesis, adenosine receptor signaling, and adenosine-mediated immunosuppression. Extracellular adenosine and receptor signaling is part of a large cascade of ecto-enzymes (e.g., CD39, CD73), membrane transporters (e.g., ENTs), and G-protein-coupled (e.g., P2YR, adenosine receptors) and ionotrophic receptors (e.g., P2XR) known as the purinergic pathway. The purinergic pathway mediates both pro-inflammatory and anti-inflammatory responses. The breakdown of extracellular adenosine triphosphate (ATP) to extracellular adenosine is key to balancing tissue inflammation. Intracellular ATP is released by lytic (e.g., stressed and/or apoptotic/necrotic cells) and non-lytic (e.g., pannexin-1 and connexins) routes secondary to tissue damage, inflammation, and/or hypoxia. Once released, ATP activates ATP receptors (e.g., P2XR and P2YR) to promote pro-inflammatory responses, including the release of inflammatory cytokines promote lymphocyte proliferation, cell mobility, and phagocyte recruitment. ATP is dephosphorylated to extracellular adenosine by CD39, converting ATP and adenosine diphosphate (ADP) to adenosine monophosphate (AMP), and CD73, converting AMP to adenosine. Extracellular adenosine signaling through adenosine receptors (e.g., A1R, A2AR, A2BR, A3R) promotes anti-inflammatory responses, including the release of pro-tolerance cytokines, regulatory lymphocytes, and skewing toward M2 macrophages. Extracellular adenosine also can be taken up intracellularly by equilibrative nucleoside transporters (e.g., ENTs) or be further metabolized to inosine (e.g., ADA/CD26). A2AR and A2BR signaling stimulate adenylate cyclase to produce cyclic AMP (cAMP) which activates protein kinase A (PKA). A1R and A3R signaling inhibit adenylate cyclase. Adenosine receptors can activate multiple signaling pathways (e.g., MAPK, PI3K, PLC, PKC, ion channels), depending on cell and tissue types. Tumors exploit the anti-inflammatory actions of extracellular adenosine to evade antitumor immune cells. A3R activation on mast cells promotes tumor microenvironment (TME) remodeling and angiogenesis, increases the population of M2 macrophages, and promotes the accumulation of myeloid-derived suppressor cells (MDSCs) in tumors. A2AR activation on T regulatory cells (Tregs) enhances their immunosuppressive activity (e.g., suppressing effector T cells). A2AR and/or A2BR activation on natural killer (NK) cells, dendritic cells, and effector T cells dampens the antitumor activity of these cells. Abbreviations: ectonucleoside triphosphate diphosphohydrolase-1 (CD39), ecto-5′nucleotidase (CD73), adenosine deaminase (ADA), phospholipase C (PLC), protein kinase C (PKC), diacylglycerol (DAG), phosphatidylinositol 4,5-bisphosphate (PIP2), inositol trisphosphate (IP3), mitogen-activated protein kinase (MAPK), phosphoinositide 3-kinase (PI3K).
